Text mining of the figure suggests these Homo sapiens genes: NFKB1, NFKB2, REL, RELA, RELB, HMOX1, NQO1, TNF

Caption: . The RTA 408 achieves its anti-inflammatory, anti-oxidant and anti-apoptotic effects via Nrf2 and NF-κB signaling pathway.
Paper: Mechanisms and therapeutic implications of RTA 408, an activator of Nrf2, in subarachnoid hemorrhage–induced delayed cerebral vasospasm and secondary brain injury. Tai-Hsin Tsai, et al. PLoS One. 2020;15(10):e0240122. PMC7535038, F5
Pathway figure: Mechanisms and therapeutic implications of RTA 408, an activator of Nrf2, in subarachnoid hemorrhage–induced delayed cerebral vasospasm and secondary brain injury
